Pathway figure: Microbiome–gut–brain axis in relation to AD
Paper: Xanthoceraside Could Ameliorate Alzheimer’s Disease Symptoms of Rats by Affecting the Gut Microbiota Composition and Modulating the Endogenous Metabolite Levels. Hongxu Zhou, et al. Front Pharmacol. 2019;10:1035. PMC6753234, F8
Candidate Homo sapiens genes, from OCR of the figure and alias matching: PAH, PC, LPCAT1

Caption: Microbiome–gut–brain axis in relation to AD. In our studies, a serial experiments and analysis were carried out to explore the connections between gut and CNS through metabolic and endocrine pathways. XAN could exert its therapeutic effect by affecting the amino acids metabolism, inflammation, oxidative stress, and purine metabolism via gut–metabolic–AD pathway. Simultaneously, XAN could also result in the significant changes of phenylalanine metabolism and finally affect the levels of dopamine and other endogenous substances, which were established as gut–endocrine–AD signaling pathway.
